EHLTING_HORMONE_8H_DBM-FEEDING_DN
Arabidopsis thaliana, PlantGSEA

Downwnregulated by 8hr hormone related genes affected by DBM feeding. (TableS2a PubmedID:18400103)

Collection: Literature

Genes (44):
AAO2, AILP1, ARR3, AT1G17345, AT1G29420, AT1G29430, AT1G29450, AT1G29460, AT1G55880, AT1G72430, AT2G18010, AT2G18420, AT2G21220, AT2G25450, AT2G30840, AT4G34760, AT4G34810, AT4G38840, AT4G38860, AT5G13360, BZR1, CIPK20, CPN60B, GAI, GASA4,
GASA6, IAA11, NHL25, PIN3, PIN4, PR1, PR4, PRB1, RR16, RR5, SAUR19, SAUR22, SAUR24, SAUR27, SAUR28, SAUR36, SAUR63, STY1, XTH4
